CDON (Homo sapiens): relations recorded in Comparative Toxicogenomics Database
Pathway Commons computed the links between genes from records about chemicals. Many just mean that two genes share a chemical or a treatment in the cited papers.

CDON has its expression controlled by INS [PMID 28628672]; NOG [PMID 27188386].
CDON is affected by (-)-epigallocatechin 3-gallate [PMID 22079256, 35701726]; 17beta-estradiol [PMID 14699072]; 3-isobutyl-1-methyl-7H-xanthine [PMID 28628672]; 8-Br-cAMP [PMID 20147733]; Aflatoxin B2 alpha [PMID 30157460]; CGP 52608 [PMID 28238834]; N(alpha)-methyl-L-tryptophan [PMID 31054353]; aflatoxin B1 [PMID 27153756, 30157460]; all-trans-retinoic acid [PMID 21934132, 33167477]; aristolochic acid A [PMID 33212167]; benzo[a]pyrene [PMID 27901495]; benzo[e]pyrene [PMID 30157460]; bis(2-ethylhexyl) phthalate [PMID 31163220]; bisphenol A [PMID 28628672]; bisphenol F [PMID 28628672]; carbamazepine [PMID 25979313]; dexamethasone [PMID 28628672]; dorsomorphin [PMID 27188386]; doxorubicin [PMID 29803840]; indometacin [PMID 28628672]; irinotecan [PMID 18927307]; leflunomide [PMID 28988120]; methapyrilene [PMID 30157460]; nickel atom [PMID 24084258, 24768652]; panobinostat [PMID 26272509, 27188386].
CDON is affected by phenylmercury acetate [PMID 26272509, 27188386]; potassium chromate [PMID 22079256]; raloxifene hydrochloride [PMID 14699072]; silver molecular entity [PMID 29703973]; testosterone [PMID 33359661]; trichostatin A [PMID 24935251, 26272509, 27188386, 28542535]; triclosan [PMID 30510588]; urethane [PMID 28818685]; valproic acid [PMID 17292431, 19101580, 23179753, 24383497, 24935251, 25979313 and 4 more]; vorinostat [PMID 26272509, 27188386].
CDON is in a complex with RORA.